One subsystem of iAF692, a genome-scale metabolic model of Methanosarcina barkeri str. Fusaro: 32 reactions and 33 genes.

reaction | equation | compartment | EC | gene rule | PMID
FBPO | D-Fructose 1,6-bisphosphate + NAD+ -> 4-ketofructose 1,6-bisphosphate + H+ + NADH | cytosol | - | - | -
4KFBPP | 4-ketofructose 1,6-bisphosphate -> 4,5-diketo-6-deoxyfructose 1-phosphate + Phosphate | cytosol | - | - | -
DKFPS | 4,5-diketo-6-deoxyfructose 1-phosphate + H+ + NADH -> 6-deoxy-5-ketofructose 1-phosphate + NAD+ | cytosol | - | - | -
DKFPR | 6-deoxy-5-ketofructose 1-phosphate + H+ + NADH <-> 6-deoxy-5-ketomannitol 1-phosphate + NAD+ | cytosol | - | - | -
DKMPASPL | L-Aspartate 4-semialdehyde + 6-deoxy-5-ketomannitol 1-phosphate -> 3,7-dideoxy-D-threo-hepto-2-amino-6-ulosonate + Glyceraldehyde 3-phosphate | cytosol | - | Mbar_A0920 | -
DOHDUS | 3,7-dideoxy-D-threo-hepto-2-amino-6-ulosonate + H2O + NAD+ -> 3,7-dideoxy-D-threo-hepto-2,6-diulosonate + H+ + NADH + Ammonium | cytosol | - | Mbar_A0921 | -
DHQS2 | 3,7-dideoxy-D-threo-hepto-2,6-diulosonate -> 3-Dehydroquinate | cytosol | - | Mbar_A0921 | -
3-dehydroquinate dehydratase, irreversible | 3-Dehydroquinate <-> 3-Dehydroshikimate + H2O | cytosol | 4.2.1.10 | Mbar_A0922 | -
Shikimate dehydrogenase | 3-Dehydroshikimate + H+ + NADPH <-> NADP+ + Shikimate | cytosol | 1.1.1.25, 1.1.1.282 | Mbar_A0923 | -
Shikimate kinase | ATP + Shikimate -> ADP + H+ + Shikimate 5-phosphate | cytosol | 2.7.1.71 | Mbar_A3127 or Mbar_A3183 | -
3-phosphoshikimate 1-carboxyvinyltransferase | Phosphoenolpyruvate + Shikimate 5-phosphate <-> 5-O-(1-Carboxyvinyl)-3-phosphoshikimate + Phosphate | cytosol | 2.5.1.19 | Mbar_A0891 | -
Chorismate synthase | 5-O-(1-Carboxyvinyl)-3-phosphoshikimate -> Chorismate + Phosphate | cytosol | 4.2.3.5 | Mbar_A1438 | -
Anthranilate synthase | Chorismate + L-Glutamine -> Anthranilate + L-Glutamate + H+ + Pyruvate | cytosol | 4.1.3.27 | Mbar_A3626 and Mbar_A3627 | -
Anthranilate phosphoribosyltransferase | Anthranilate + 5-Phospho-alpha-D-ribose 1-diphosphate -> Diphosphate + N-(5-Phospho-D-ribosyl)anthranilate | cytosol | 2.4.2.18 | Mbar_A3624 | -
Phosphoribosylanthranilate isomerase (irreversible) | N-(5-Phospho-D-ribosyl)anthranilate -> 1-(2-Carboxyphenylamino)-1-deoxy-D-ribulose 5-phosphate | cytosol | 5.3.1.24 | Mbar_A3625 | -
Indole-3-glycerol-phosphate synthase | 1-(2-Carboxyphenylamino)-1-deoxy-D-ribulose 5-phosphate + H+ -> C'-(3-Indolyl)-glycerol 3-phosphate + CO2 + H2O | cytosol | 4.1.1.48 | Mbar_A3621 | -
Tryptophan synthase (indoleglycerol phosphate) | C'-(3-Indolyl)-glycerol 3-phosphate + L-Serine -> Glyceraldehyde 3-phosphate + H2O + L-Tryptophan | cytosol | 4.2.1.20 | (Mbar_A3622 or Mbar_A3503) and Mbar_A3623 | -
Tryptophan transaminase | 2-Oxoglutarate + L-Tryptophan <-> L-Glutamate + Indolepyruvate | cytosol | 2.6.1.27 | Mbar_A3133 or Mbar_A2083 or Mbar_A3463 | -
Phenylalanine transaminase | 2-Oxoglutarate + L-Phenylalanine <-> L-Glutamate + Phenylpyruvate | cytosol | 2.6.1.57, 2.6.1.5, 2.6.1.9, 2.6.1.1 | Mbar_A3133 or Mbar_A2083 or Mbar_A3463 | -
Tyrosine transaminase | 2-Oxoglutarate + L-Tyrosine <-> 3-(4-Hydroxyphenyl)pyruvate + L-Glutamate | cytosol | 2.6.1.57, 2.6.1.5, 2.6.1.9, 2.6.1.1 | Mbar_A2083 or Mbar_A3463 or Mbar_A3133 | -
IOR3 | 3-(4-Hydroxyphenyl)pyruvate + CoA + 2 Ferredoxin (oxidized) 2[4Fe-4S] <-> CO2 + 2 Ferredoxin (reduced) 2[4Fe-4S] + H+ + 4 Hydroxyphenylacetyl CoA C29H42N7O18P3S | cytosol | - | (Mbar_A0058 and Mbar_A0057) or (Mbar_A2988 and Mbar_A2987) | -
IOR | CoA + 2 Ferredoxin (oxidized) 2[4Fe-4S] + Indolepyruvate <-> CO2 + 2 Ferredoxin (reduced) 2[4Fe-4S] + H+ + S-2-(indol-3-yl)acetyl-CoA | cytosol | - | (Mbar_A0058 and Mbar_A0057) or (Mbar_A2988 and Mbar_A2987) | -
IOR2 | CoA + 2 Ferredoxin (oxidized) 2[4Fe-4S] + Phenylpyruvate <-> CO2 + 2 Ferredoxin (reduced) 2[4Fe-4S] + H+ + Phenylacetyl-CoA | cytosol | - | (Mbar_A2988 and Mbar_A2987) or (Mbar_A2175 and Mbar_A2174 and Mbar_A2173) or (Mbar_A0058 and Mbar_A0057) | -
Tryptophanyl-tRNA synthetase | ATP + TRNA(Trp) + L-Tryptophan -> AMP + Diphosphate + L-Tryptophanyl-tRNA(Trp) | cytosol | 6.1.1.2 | Mbar_A1374 | -
Tryptophan synthase (indoleglycerol phosphate) | C'-(3-Indolyl)-glycerol 3-phosphate -> Glyceraldehyde 3-phosphate + Indole | cytosol | 4.1.2.8, 4.2.1.20 | Mbar_A3623 | -
Tryptophan synthase (indole) | Indole + L-Serine -> H2O + L-Tryptophan | cytosol | 4.2.1.122, 4.2.1.20 | Mbar_A3503 or Mbar_A3622 | -
Phenylacetate-CoA ligase | ATP + CoA + Phenylacetic acid -> AMP + Phenylacetyl-CoA + Diphosphate | cytosol | 6.2.1.30 | Mbar_A2986 | -
Phenylacetate-CoA ligase (hydroxyphenylacetate) | 4-Hydroxyphenylacetate + ATP + CoA -> AMP + 4 Hydroxyphenylacetyl CoA C29H42N7O18P3S + Diphosphate | cytosol | 6.2.1.- | Mbar_A2986 | -
Phenylacetate-CoA ligase (indoleacetate) | ATP + CoA + Indole 3 acetate -> AMP + S-2-(indol-3-yl)acetyl-CoA + Diphosphate | cytosol | - | Mbar_A2986 | -
Phenylalanyl-tRNA synthetase | ATP + L-Phenylalanine + TRNA(Phe) -> AMP + L-Phenylalanyl-tRNA(Phe) + Diphosphate | cytosol | 6.1.1.20 | (Mbar_A2752 and Mbar_A1375) or (Mbar_A2752 and Mbar_A1204) | -
Prephenate dehydratase | H+ + Prephenate -> CO2 + H2O + Phenylpyruvate | cytosol | 4.2.1.91, 4.2.1.51 | Mbar_A1930 | -
Tyrosyl-tRNA synthetase | ATP + TRNA(Tyr) + L-Tyrosine -> AMP + Diphosphate + L-Tyrosyl-tRNA(Tyr) | cytosol | 6.1.1.1 | Mbar_A1745 | -

Subsystem: Tyrosine, Tryptophan, and Phenylalanine Metabolism